Protein: SRARP (steroid receptor associated and regulated protein)
Species: Homo sapiens
Database: PhosphoSitePlus regulatory sites
UniProt: Q8NEQ6

Modified sites with a known effect (1):
- T152 phosphorylation: VRSSTWGtVKDSLKA | domain C1ORF64 | function: molecular association, regulation | protein binding: 14-3-3 beta (induced); 14-3-3 zeta (induced) | PMID 28571002; 28915724
